MNXR148025: dihydrokaempferol,[reduced NADPH---hemoprotein reductase]:oxygen oxidoreductase (3'-hydroxylating)

Reaction: (2R,3R)-dihydrokaempferol (MNXM1125) + [Reduced NADPH---hemoprotein reductase] (MNXM728239) + O2 (MNXM735438) = (2R,3R)-dihydroquercetin (MNXM1370060) + [Oxidized NADPH---hemoprotein reductase] (MNXM729103) + H2O (WATER)
Not balanced or not checked.
EC numbers: 1.14.14.81 (flavonoid 3',5'-hydroxylase); 1.14.14.82 (flavonoid 3'-monooxygenase)

The same reaction in each source database:
- KEGG R03124 (dihydrokaempferol,[reduced NADPH---hemoprotein reductase]:oxygen oxidoreductase (3'-hydroxylating)): Dihydrokaempferol + [Reduced NADPH---hemoprotein reductase] + Oxygen <=> Taxifolin + [Oxidized NADPH---hemoprotein reductase] + H2O
